# probable nucleotide sugar dehydrogenase (PA3559)

Organism: Pseudomonas aeruginosa PAO1
Location: Cytoplasmic
General function: oxidation-reduction process, polysaccharide biosynthetic process
Specific function: NAD binding, UDP-glucose 6-dehydrogenase activity, oxidoreductase activity, acting on the CH-OH group of donors, NAD or NADP as acceptor